AMP biosynthesis via de novo pathway in Yersinia pestis bv. Antiqua (strain Antiqua)

Class: Purine metabolism

Sub-pathway: AMP from IMP
Step 1 of 2: Adenylosuccinate synthetase, gene purA (YPA_3906), UniProt Q1C105, EC 6.3.4.4
  IMP + L-aspartate + GTP = N(6)-(1,2-dicarboxyethyl)-AMP + GDP + phosphate + 2 H(+) [RHEA:15753]
  Cofactors: Mg(2+)
  Location: Cytoplasm
  Evidence for the pathway: by sequence model
